(R)-3-(4-Hydroxyphenyl)lactate (cpd02461) in ModelSEED biochemistry

formula C9H9O4, charge -1, mass 181.0; SMILES O=C([O-])[C@H](O)Cc1ccc(O)cc1; InChIKey JVGVDSSUAVXRDY-MRVPVSSYSA-M

Synonyms: (2R)-2-hydroxy-3-(4-hydroxyphenyl)propanoate; (R+)-3-(4-hydroxyphenyl)lactate; R(+)-4-hydroxyphenyllactate; R(+)-4-hydroxyphenyllactic acid

KEGG C03964; MetaCyc CPD-2222; ChEBI 10980

Formed in:
- NADH + H+ + p-hydroxyphenylpyruvate => NAD + (R)-3-(4-Hydroxyphenyl)lactate (rxn02393, EC 1.1.1.110, 1.1.1.222)
- NADPH + H+ + p-hydroxyphenylpyruvate => NADP + (R)-3-(4-Hydroxyphenyl)lactate (rxn02395, EC 1.1.1.222)
- H+ + p-hydroxyphenylpyruvate + NADH-P-OR-NOP <=> (R)-3-(4-Hydroxyphenyl)lactate + NAD-P-OR-NOP (rxn16869, EC 1.1.1.222, 1.1.1.237)
Consumed in:
- (R)-3-(4-Hydroxyphenyl)lactate <=> H2O + 4-Coumarate (rxn15779, EC 4.2.1.-)
- 4-Coumaroyl-CoA + (R)-3-(4-Hydroxyphenyl)lactate <=> CoA + 4-coumaroyl-4'-hydroxyphenyllactate (rxn24336)
- 4-Coumaroyl-CoA + (R)-3-(4-Hydroxyphenyl)lactate <=> 4-Coumarate + (R)-3-(4-hydroxyphenyl)lactoyl-CoA (rxn46948)